KDM6A Regulates Cell Plasticity and Pancreatic Cancer Progression by Noncanonical Activin Pathway
KDM6A Regulates Cell Plasticity and Pancreatic Cancer Progression by Noncanonical Activin Pathway. Zhujun Yi, et al. Cell Mol Gastroenterol Hepatol. 2022;13(2):643-667. PMC8715196, F13

Schematic model showing the tumor-suppressive role of KDM6A in PDAC progression. KDM6A deficiency leads to the increased expression of activin A. Activin A activates a noncanonical p38 MAPK pathway, which induces mesenchymal identity, tumor sphere formation, cell migration, and invasion in PDAC cells. This signaling promotes the formation of an aggressive type of PDAC with accelerated progression and metastasis.

Possible Homo sapiens genes, matched automatically to the figure's text: KDM6A, AN, CDH1
